Organism: Homo sapiens

Components:
1. NAA11 (N-alpha-acetyltransferase 11, UniProt Q9BSU3)
2. NAA15 (N-alpha-acetyltransferase 15, NatA auxiliary subunit, UniProt Q9BXJ9)

Disease: Mental retardation, autosomal dominant 50 (MRD50): A form of mental retardation, a disorder characterized by significantly below average general intellectual functioning associated with impairments in adaptive behavior and manifested during the developmental period.
EC: 2.3.1.255
Rhea reactions: RHEA:50496, RHEA:50500, RHEA:50504, RHEA:50508, RHEA:50512, RHEA:50516
Evidence: physical interaction evidence used in manual assertion (ECO:0000353); intact:EBI-2585128
References: PMID 16638120, PMID 30054468

Complex: NatA N-alpha-acetyltransferase complex, NAA11-NAA15 variant
Complex Portal accession: CPX-6273
Also called: NATH-ARD2 complex

N(alpha)-acetyltransferases responsible for the covalent attachment of an acetyl group (CH3CO) to the free alpha-amino group (NH3+) at the N-terminal end of a polypeptide, one of the most common co-translational modifications. This changes the electrostatic properties of proteins and therefore protein function, stability and localization. NatA co-translationally acetylates N-termini that bear a small amino acid (Ala, Ser, Thr, Cys, and occasionally Val and Gly), which is exposed after methionine cleavage by methionine aminopeptidases.

Gene Ontology: NatA complex (GO:0031415); peptide alpha-N-acetyltransferase activity (GO:0004596); cytoplasm (GO:0005737)